Enzyme: CAMKK2 (calcium/calmodulin dependent protein kinase kinase 2)
Species: Homo sapiens
Database: iPTMnet

Substrates (phosphorylation sites) (7):
- CAMK1 (calcium/calmodulin dependent protein kinase I): T177 (HPRD); T177 (neXtProt); PMID 9822657, 11395482, 23110126
- CAMK1D (calcium/calmodulin dependent protein kinase ID): T180 (neXtProt); PMID 12935886
- CAMK4 (calcium/calmodulin dependent protein kinase IV): T200 (HPRD); T200 (neXtProt); PMID 9822657, 21957496
- CAMKK2 (calcium/calmodulin dependent protein kinase kinase 2): T483 (neXtProt); T483 (SIGNOR); PMID 21859090, 21957496, 9822657, 22778263
- PRKAA1 (protein kinase AMP-activated catalytic subunit alpha 1): T183 (neXtProt); T183 (SIGNOR); PMID 23583109, 23625915, 21918180
- PRKAA2 (protein kinase AMP-activated catalytic subunit alpha 2): T172 (SIGNOR); PMID 15980064, 19958286
- SIRT1 (sirtuin 1): S27 (neXtProt); S47 (neXtProt); PMID 23754392
